fntb-1, Protein FNTB-1 (Caenorhabditis elegans)
===============================================

Lipid-related gene in the LIPID MAPS Proteome Database (LMP007794). Gene ID 179946. UniProt Q19752.

Synonyms: CELE_F23B12.6
GO function: catalytic activity (IEA)
GO process: protein farnesylation (IEA); regulation of cell proliferation (IEA)
GO component: protein farnesyltransferase complex (IEA)
Domains: Prenyltransferase/squalene oxidase; Protein farnesyltransferase subunit beta; Terpenoid cyclases/protein prenyltransferase alpha-alpha toroid